CXCL16 (chemokine (C-X-C motif) ligand 16)
Signalling relations curated in SPIKE. Organism: Homo sapiens.

Upstream: AP-1_I activates (+) CXCL16 by transcription regulation [Chandrasekar 2005, PMID 15890643]
Downstream: CXCL16 activates (+) CXCR6 by physical interaction [Chandrasekar 2004, PMID 14625285]